Invasion gene signaling networks (GSNs) of (A) chronic CNT-exposed and (B) chronic asbestos-exposed MeT5A cells
Chronic Exposure to Carbon Nanotubes Induces Invasion of Human Mesothelial Cells through Matrix Metalloproteinase-2. Warangkana Lohcharoenkal, et al. ACS Nano. ;7(9):7711-7723. PMC3875633, F4

Invasion gene signaling networks (GSNs) of (A) chronic CNT-exposed and (B) chronic asbestos-exposed MeT5A cells. Whole genome expression for each treatment was determined using high-throughput mRNA microarray analysis. Differentially expressed genes (DEGs) were analyzed using Ingenuity Pathway Analysis (IPA) to create pro-invasion GSN. Yellow and blue represent up- and down-regulation, respectively, compared to passage control or vehicle control cells. Color intensity signifies fold change.

Possible Homo sapiens genes, matched automatically to the figure's text: IGFBP2, CCR4, SPDEF, BSG, EGFR, MMP25, RELA, POSTN, AURKA
Possible Mus musculus genes, matched automatically to the figure's text: Igfbp2, Ccr4, Spdef, Bsg, Egfr, Mmp25, Rela, Mmp23, Postn, Aurka
